Regulog: SdpR - Bacillales
Species: Bacillales
Database: RegPrecise 3
Biological process: Toxin-antitoxin system
Effector: SdpI, signal transduction protein
Regulator family: ArsR
Regulator type: Transcription factor
Regulation mode: repressor
Genomes: Bacillus clausii KSM-K16 (2 genes); Bacillus subtilis subsp. subtilis str. 168 (2 genes); Bacillus cereus ATCC 14579 (2 genes); Geobacillus kaustophilus HTA426 (2 genes); Bacillus halodurans C-125 (2 genes); Bacillus licheniformis DSM 13 (2 genes); Paenibacillus sp. JDR-2 (2 genes); Anoxybacillus flavithermus WK1 (2 genes)
Most common sites: ATTTAAGTAATTTCTTAATT, ATTTATACAAATATCTAAAT, GTTTAGATAAATATCTAAAT, ATTTAGATGTTTTTCTAAAC, ATTTAAGTAATTGCTTAAAT, ATTTAGTTAAATAACTAAAT

Regulated gene orthologs, most conserved first:
- sdpR (Transcriptional regulator of SdpC resistance operon): 8 of 8 genomes (ABC3711, BSU33790, BC4834, GK2134, BH0945, BLi00787, Pjdr2_5471, Aflv_1587)
- sdpI (Integral membrane SdpC antitoxin): 8 of 8 genomes (ABC3712, BSU33780, BC4833, GK2133, BH0946, BLi00786, Pjdr2_5470, Aflv_1586)
